Left side:
- sn-glycero-3-phosphoethanolamine [2-ammonioethyl (2R)-2,3-dihydroxypropyl phosphate zwitterion]: CHEBI:143890; formula C5H14NO6P, charge 0; SMILES [NH3+]CCOP(=O)([O-])OC[C@H](O)CO
- H2O [water]: CHEBI:15377; formula H2O, charge 0; SMILES O
Right side:
- ethanolamine [ethanolaminium(1+)]: CHEBI:57603; formula C2H8NO, charge 1; SMILES [NH3+]CCO
- sn-glycerol 3-phosphate [sn-glycerol 3-phosphate(2−)]: CHEBI:57597; formula C3H7O6P, charge -2; SMILES O=P([O-])([O-])OC[C@H](O)CO
- H(+) [hydron]: CHEBI:15378; formula H, charge 1; SMILES [H+]
Reaction SMILES (left to right): [NH3+]CCOP(=O)([O-])OC[C@H](O)CO.[H]O[H]>>[NH3+]CCO.O=P([O-])([O-])OC[C@H](O)CO.[H+]
Status: approved, chemically balanced.

Enzymes curated in Swiss-Prot (4 proteins, 4 organisms):
- Klebsiella aerogenes (Enterobacter aerogenes): gpdQ, Glycerophosphodiester phosphodiesterase GpdQ (Q6XBH1; experimental; PMID:14711669)
- Arcobacter nitrofigilis (strain ATCC 33309 / DSM 7299 / CCUG 15893 / LMG 7604 / NCTC 12251 / CI) (Campylobacter nitrofigilis): gpdQ, Probable glycerophosphodiester phosphodiesterase GpdQ (D5V0N9; by similarity)
- Enterobacter lignolyticus (strain SCF1): gpdQ, Glycerophosphodiester phosphodiesterase GpdQ (E3GCF1; by similarity)
- Streptomyces avermitilis (strain ATCC 31267 / DSM 46492 / JCM 5070 / NBRC 14893 / NCIMB 12804 / NRRL 8165 / MA-4680): gpdQ, Probable glycerophosphodiester phosphodiesterase GpdQ (Q93GX3; by similarity)

Literature: PMID:18083802

These participants make up RHEA:29319: sn-glycero-3-phosphoethanolamine + H2O = ethanolamine + sn-glycerol 3-phosphate + H(+)
Gene Ontology function: GO:0008889 glycerophosphodiester phosphodiesterase activity
Cross-references: EcoCyc RXN-14160; MetaCyc RXN-14160; KEGG R01470
Specific form of: a sn-glycero-3-phosphodiester + H2O = an alcohol + sn-glycerol 3-phosphate + H(+) (RHEA:12969)
